The Marine Podoiurus Phage P-SSP7 Nozzel Complex (P-SSP7 Nozzel) Family (TC 1.K.5)

Transporter Classification Database family. Class 1: Channels/Pores; subclass 1.K: . 2 transport systems.

1.K.5.1.1  The marine podoviurus (phage) P-SSP7 nozzel complex including gp12 (the nozzel) and gp11 (the adaptor). gp12 is 192 aas long, and 6 copies are present in a 6x symmetry. gp11 is 204 aas long and has 12 copies in a 6x symmetry. See the family description for details (Liu et al. 2010).
Example: gp12, 192 aas, Q58N56 gp11, 204 aas, Q58N29
Substrates: deoxyribonucleic acid
Proteins: Q58N56 - Gp12 - Prochlorococcus phage P-SSP7; Q58N29 - Predicted protein - Prochlorococcus phage P-SSP7

1.K.5.1.2  Protein FG37_gp075 of Escherichia phage FFH2
Example: Protein FG37_gp075 of Escherichia phage FFH2
Substrates: deoxyribonucleic acid
Protein: YP_009031120.1 - hypothetical protein FG37_gp075 - Escherichia phage FFH2